MNXR206585: reaction in the MetaNetX namespace

Reaction: 17-hydroperoxy-H4-neuroprostane (MNXM1560450) = 17-hydroxy-D4-neuroprostane (MNXM1560458) + H2O (WATER)
Not balanced or not checked.
Compounds:
- 17-hydroperoxy-H4-neuroprostane (MNXM1560450; vmhM:CE6450), C22H31O6, charge -1, SMILES CC/C=C/CC(/C=C\[C@H]1C2CC(OO2)[C@@H]1CC=CC/C=C/CCC(=O)[O-])OO
- 17-hydroxy-D4-neuroprostane (MNXM1560458; vmhM:CE6465), C22H31O5, charge -1, SMILES CC/C=C\CC(O)/C=C/[C@H]1C(=O)CC(O)[C@H]1C/C=C/C/C=C\CCC(=O)[O-]
- H2O (WATER; mnx:WATER), H2O, charge 0, SMILES [H]O[H]

The same reaction in each source database:
- VMH RE2877C: 2 h + 17-hydroperoxy-H4-neuroprostane => Water + 17-hydroxy-D4-neuroprostane
